Participants:
- (1S)-3-methyl-cyclohexylamine [(1S)-3-methyl-cyclohexylammonium]: CHEBI:195388; formula C7H16N, charge 1; SMILES CC1CCC[C@H]([NH3+])C1
- NADP(+) [NADP(3−)]: CHEBI:58349; formula C21H25N7O17P3, charge -3; SMILES NC(=O)c1ccc[n+]([C@@H]2O[C@H](COP(=O)([O-])OP(=O)([O-])OC[C@H]3O[C@@H](n4cnc5c(N)ncnc54)[C@H](OP(=O)([O-])[O-])[C@@H]3O)[C@@H](O)[C@H]2O)c1
- H2O [water]: CHEBI:15377; formula H2O, charge 0; SMILES O
- 3-methylcyclohexanone: CHEBI:195391; formula C7H12O, charge 0; SMILES CC1CCCC(=O)C1
- NH4(+) [ammonium]: CHEBI:28938; formula H4N, charge 1; SMILES [NH4+]
- NADPH [NADPH(4−)]: CHEBI:57783; formula C21H26N7O17P3, charge -4; SMILES NC(=O)C1=CN([C@@H]2O[C@H](COP(=O)([O-])OP(=O)([O-])OC[C@H]3O[C@@H](n4cnc5c(N)ncnc54)[C@H](OP(=O)([O-])[O-])[C@@H]3O)[C@@H](O)[C@H]2O)C=CC1
- H(+) [hydron]: CHEBI:15378; formula H, charge 1; SMILES [H+]
Reaction SMILES (left to right): CC1CCC[C@H]([NH3+])C1.NC(=O)C1=CC=C[N+]([C@@H]2O[C@H](COP(=O)([O-])OP(=O)([O-])OC[C@H]3O[C@@H](N4C=NC5=C4N=CN=C5N)[C@H](OP(=O)([O-])[O-])[C@@H]3O)[C@@H](O)[C@H]2O)=C1.[H]O[H]>>CC1CCCC(=O)C1.[H][N+]([H])([H])[H].NC(=O)C1=CN([C@@H]2O[C@H](COP(=O)([O-])OP(=O)([O-])OC[C@H]3O[C@@H](N4C=NC5=C4N=CN=C5N)[C@H](OP(=O)([O-])[O-])[C@@H]3O)[C@@H](O)[C@H]2O)C=CC1.[H+]
Status: approved, chemically balanced.

These participants make up RHEA:76915: (1S)-3-methyl-cyclohexylamine + NADP(+) + H2O = 3-methylcyclohexanone + NH4(+) + NADPH + H(+)
Comment: Published in: Mayol, O., Bastard, K., Beloti, L., Frese, A., Turkenburg, J.P., Petit, J.L., Mariage, A., Debard, A., Pellouin, V., Perret, A., de Berardinis, V., Zaparucha, A., Grogan, G. and Vergne-Vaxelaire, C. A family of native amine dehydrogenases for the asymmetric reductive amination of ketones. Nature Catalysis 2 (2019) 324–333. DOI:10.1038/s41929-019-0249-z
Specific form of: a secondary alkyl amine + NADP(+) + H2O = a ketone + NH4(+) + NADPH + H(+) (RHEA:74179)
